MNXR96657: Cys-Gly transport in via proton symport

Reaction: 2 PMF [side 1] + L-cysteinylglycine [side 1] = 2 PMF [side 2] + L-cysteinylglycine [side 2]
Mass and charge balanced. Transport between compartments.
Compounds:
- PMF (MNXM01; mnx:PMF), H, charge 1, SMILES [H+]
- L-cysteinylglycine (MNXM683; chebi:61694), C5H10N2O3S, charge 0, SMILES [NH3+][C@@H](CS)C(=O)NCC(=O)[O-]

The same reaction in each source database:
- BiGG CGLYt3_2 (Cys-Gly transport in via proton symport): Cys Gly C5H10N2O3S [cytosol] + 2 H+ [cytosol] = Cys Gly C5H10N2O3S [extracellular] + 2 H+ [extracellular]
- VMH CGLYt3_2_: 2 h [extracellular] + L-cysteinylglycine [extracellular] => 2 h [cytosol] + L-cysteinylglycine [cytosol]
- VMH CGLYt3_2_pp: 2 h [periplasm] + L-cysteinylglycine [periplasm] => 2 h [cytosol] + L-cysteinylglycine [cytosol]
